# Erythrocytes
Organism: Homo sapiens
Source: CellTypist, cell subtype

Members (4):
CLEC4C, GYPA, HBM, HBQ1